EC 2.1.1.237: mycinamicin III 3''-O-methyltransferase (BRENDA)
MetaCyc pathways: mycinamicin biosynthesis

Protein:
- Micromonospora griseorubida [Li 2009, Tsukada 2010]
- mycF (Q49492); Micromonospora griseorubida [Bernard 2015]
- mycF (Q49492) (Q49492); Micromonospora griseorubida [Anzai 2003]

Natural substrates and products:
- S-adenosyl-L-methionine + mycinamicin III -> S-adenosyl-L-homocysteine + mycinamicin IV (the enzyme is involved in the biosynthesis of mycinamicin macrolide antibiotics); Micromonospora griseorubida [Li 2009, Tsukada 2010]

Substrates and products:
- S-adenosyl-L-methionine + mycinamicin III -> S-adenosyl-L-homocysteine + mycinamicin IV; Micromonospora griseorubida [Tsukada 2010]
- S-adenosyl-L-methionine + mycinamicin III -> S-adenosyl-L-homocysteine + mycinamicin IV (methylation of the C3''-OH of javose. Mycf possesses high substrate specificity. MycE is methylating mycinamycin VI); Micromonospora griseorubida [Li 2009]

Cofactors:
- S-adenosyl-L-methionine (cofacor binding induces substantial ordering that creates the binding site for the natural substrate, and a bound metal ion positions the substrate for catalysis); Micromonospora griseorubida [Bernard 2015]

Metals and ions:
- Co2+ (activation is about 90% of the activation obtained by Mg2+); Micromonospora griseorubida [Li 2009]
- Fe2+ (activation is about 70% of the activation obtained by Mg2+); Micromonospora griseorubida [Li 2009]
- Fe2+ (activation is about 90% of the activation obtained by Mg2+); Micromonospora griseorubida [Li 2009]
- Mg2+ (optimal activity in presence of 10 mM MgCl2); Micromonospora griseorubida [Li 2009]
- Mn2+ (activation is about equal to the activation obtained by Mg2+); Micromonospora griseorubida [Li 2009]
- Zn2+ (activation is about equal to the activation obtained by Mg2+); Micromonospora griseorubida [Li 2009]

Inhibitors (-):
- addition of 2 mM of EDTA fails to abrogate activity, suggesting that a metal ion might be dispensible in the O-methyltransferase reaction catalysed by MycF; Micromonospora griseorubida [Li 2009]

KM:
- 0.0307 mM for mycinamicin III (pH 7.4, 30°C); Micromonospora griseorubida [Li 2009]

kcat:
- 0.225 s-1 for mycinamicin III (pH 7.4, 30°C); Micromonospora griseorubida [Li 2009]

kcat/KM:
- 7.3 mM-1 s-1 for mycinamicin III (pH 7.4, 30°C); Micromonospora griseorubida [Li 2009]

Function:
- using the MycF substrate complex and the modeled substrate complex of a 4'-specific homologue, active site residues were identified that correlate with the 3' or 4' specificity of MycF family members and define the protein and substrate features that direct the regiochemistry of methyltransfer; Micromonospora griseorubida [Bernard 2015]
- evolution (structural basis of substrate specificity and regiochemistry in the MycF/TylF family of sugar O-methyltransferases, overview); Micromonospora griseorubida [Bernard 2015]
- malfunction (construction of a MycF disrupion mutant. The disruption mutant mainly produces mycinamicin III); Micromonospora griseorubida [Tsukada 2010]
- metabolism (the 3'-O-methyltransferase enzyme is involved in the biosynthesis of the macrolide antibiotic mycinamicin); Micromonospora griseorubida [Bernard 2015]
- physiological function (S-adenosyl-L-methionine cofacor binding induces substantial ordering that creates the binding site for the natural substrate, and a bound metal ion positions the substrate for catalysis); Micromonospora griseorubida [Bernard 2015]
- physiological function (the enzyme is involved in the biosynthesis of mycinamicin macrolide antibiotics. Mycinamicins represent a family of macrolide antibiotics with more than twenty members produced by the rare actinomycete Micromonospora griseorubida); Micromonospora griseorubida [Li 2009]

Variants:
- a single amino acid substitution relaxes the 2'-methoxy specificity but retains regiospecificity. The engineered variant produces a new mycinamicin analogue, demonstrating the utility of structural information to facilitate bioengineering approaches for the chemoenzymatic synthesis of complex small molecules containing modified sugars; Micromonospora griseorubida [Bernard 2015]

Subunits:
- 28600, SDS-PAGE; Micromonospora griseorubida [Li 2009]

Molecular weight:
- 28600 Da (28600, SDS-PAGE); Micromonospora griseorubida [Li 2009]

pH optimum:
- 9; Micromonospora griseorubida [Li 2009]

Temperature optimum:
- 50 °C; Micromonospora griseorubida [Li 2009]

Crystal structure:
- analysis of crystal structures of MycF, including the free enzyme and complexes with S-adenosyl homocysteine, substrate, product, and unnatural substrates; Micromonospora griseorubida [Bernard 2015]

Cloning:
- MycF is cloned into pET28b for overexpression in Escherichia coli BL21 (DE3); Micromonospora griseorubida [Li 2009]

Purification:
- recombinant N-terminal His6-tagged protein, purified by one-step Ni-NTA agarose chromatography; Micromonospora griseorubida [Li 2009]

Application:
- medicine (the antibacterial activities of some mycinamicin products against Staphylococcus aureus are higher than those of clinical macrolide antibiotics erythromycin and leucomycin); Micromonospora griseorubida [Li 2009]

Names used:
- MycF; Micromonospora griseorubida [Li 2009, Anzai 2003, Tsukada 2010, Bernard 2015]

References:
[Li 2009] Li, S.; Anzai, Y.; Kinoshita, K.; Kato, F.; Sherman, D.H. Functional analysis of MycE and MycF, two O-methyltransferases involved in the biosynthesis of mycinamicin macrolide antibiotics (2009), Chembiochem, 10, 1297-1301.
[Anzai 2003] Anzai, Y.; Saito, N.; Tanaka, M.; Kinoshita, K.; Koyama, Y.; Kato, F. Organization of the biosynthetic gene cluster for the polyketide macrolide mycinamicin in Micromonospora griseorubida (2003), FEMS Microbiol. Lett., 218, 135-141.
[Tsukada 2010] Tsukada, S.; Anzai, Y.; Li, S.; Kinoshita, K.; Sherman, D.H.; Kato, F. Gene targeting for O-methyltransferase genes, mycE and mycF, on the chromosome of Micromonospora griseorubida producing mycinamicin with a disruption cassette containing the bacteriophage phi C31 attB attachment site (2010), FEMS Microbiol. Lett., 304, 148-156.
[Bernard 2015] Bernard, S.M.; Akey, D.L.; Tripathi, A.; Park, S.R.; Konwerski, J.R.; Anzai, Y.; Li, S.; Kato, F.; Sherman, D.H.; Smith, J.L. Structural basis of substrate specificity and regiochemistry in the MycF/TylF family of sugar O-methyltransferases (2015), ACS Chem. Biol., 10, 1340-1351.